# L-2-hydroxyglutarate dehydrogenase, mitochondrial (L2HGDH, UniProt Q9H9P8)

Organism: Homo sapiens
Cofactors: FAD
EC: 1.1.99.2

## Reactions catalysed
L-2-Hydroxyglutaric acid + Acceptor => Oxoglutaric acid + Reduced acceptor
Oxoglutaric acid + NADP => 2-Hydroxyglutarate + NADPH
NADH + Oxoglutaric acid <=> NAD + L-2-Hydroxyglutaric acid